enabled by MSG5 Scer
Organism: Saccharomyces cerevisiae S288C
Type: Gene Ontology causal activity model

Activities:
1. protein tyrosine phosphatase activity, enabled by PTP3 [PMID 9224718]
   input: FUS3 [PMID 9224718]
   part of: pheromone response MAPK cascade [PMID 9224718]

2. activity of MSG5 [PMID 9224718]
   part of: pheromone response MAPK cascade [PMID 8306972]

3. protein tyrosine phosphatase activity, enabled by PTP2 [PMID 10523653]
   part of: pheromone response MAPK cascade [PMID 9224718]

Gene products: FUS3, MSG5, PTP2, PTP3